Organism: Edwardsiella ictaluri (strain 93-146)

Sub-pathway: dUMP from dCTP (dUTP route)
Step 1 of 2: dCTP deaminase, gene dcd (NT01EI_1298), UniProt C5BCP0, EC 3.5.4.13
  dCTP + H2O + H(+) = dUTP + NH4(+) [RHEA:22680]
  Function: Catalyzes the deamination of dCTP to dUTP.
  Evidence for the pathway: by sequence model

Pathway: dUMP biosynthesis (pyrimidine metabolism) in Edwardsiella ictaluri (strain 93-146).
